Nigericin
Mus musculus, Comparative Toxicogenomics Database, MeSH D009550

Nigericin results in increased cleavage of protein:
- Casp1, Il1b (PMID 24337744)

Nigericin results in increased expression of protein:
- Il1b (PMID 36627344)

Nigericin results in decreased expression of protein:
- Star (PMID 16469751)

Interactions in context:
- Nigericin inhibits the reaction [neoisoliquiritin inhibits the reaction [Cadmium Chloride results in increased expression of BAX protein]] (PMID 38401882)
- Nigericin inhibits the reaction [neoisoliquiritin inhibits the reaction [Cadmium Chloride results in decreased expression of BCL2 protein]] (PMID 38401882)
- Arsenic Trioxide inhibits the reaction [Nigericin results in increased cleavage of CASP1 protein] (PMID 24337744)
- Chlorquinaldol inhibits the reaction [[Lipopolysaccharides co-treated with Nigericin] results in increased cleavage of and results in increased secretion of CASP1 protein] (PMID 36002070)
- dapansutrile inhibits the reaction [[lipopolysaccharide, E coli O55-B5 co-treated with Nigericin] promotes the reaction [CASP1 protein binds to NLRP3 protein]] (PMID 29378952)
- leojaponin inhibits the reaction [[Nigericin co-treated with Lipopolysaccharides] results in increased cleavage of and results in increased activity of CASP1 protein] (PMID 34118343)
- [lipopolysaccharide, E coli O55-B5 co-treated with Nigericin] binds to [CASP1 protein binds to NLRP3 protein] (PMID 29378952)
- [lipopolysaccharide, Escherichia coli O111 B4 co-treated with Nigericin] results in increased cleavage of CASP1 protein (PMID 36577999)
- [Lipopolysaccharides co-treated with Nigericin] results in increased cleavage of and results in increased secretion of CASP1 protein (PMID 36002070)
- lonidamine inhibits the reaction [[lipopolysaccharide, Escherichia coli O111 B4 co-treated with Nigericin] results in increased cleavage of CASP1 protein] (PMID 36577999)
- [Nigericin co-treated with Lipopolysaccharides] results in increased cleavage of and results in increased activity of CASP1 protein (PMID 34118343)
- sodium arsenite inhibits the reaction [Nigericin results in increased cleavage of CASP1 protein] (PMID 24337744)
- Nigericin inhibits the reaction [neoisoliquiritin inhibits the reaction [Cadmium Chloride results in increased cleavage of CASP3 protein]] (PMID 38401882)
- 4-hydroxybenzoic acid inhibits the reaction [[Nigericin co-treated with lipopolysaccharide, E coli O55-B5] results in increased cleavage of GSDMD protein] (PMID 39389441)
- [5-(3-(4-(4-benzylpiperazin-1-yl)-N-(4-phenylthiazol-2-yl))propanamide co-treated with 4-hydroxybenzoic acid] inhibits the reaction [[Nigericin co-treated with lipopolysaccharide, E coli O55-B5] results in increased cleavage of GSDMD protein] (PMID 39389441)
- Chlorquinaldol inhibits the reaction [[Lipopolysaccharides co-treated with Nigericin] results in increased cleavage of and results in increased secretion of GSDMD protein] (PMID 36002070)
- leojaponin inhibits the reaction [[Nigericin co-treated with Lipopolysaccharides] results in increased cleavage of GSDMD protein] (PMID 34118343)
- [lipopolysaccharide, Escherichia coli O111 B4 co-treated with Nigericin] results in increased cleavage of GSDMD protein (PMID 36577999)
- [Lipopolysaccharides co-treated with Nigericin] results in increased cleavage of and results in increased secretion of GSDMD protein (PMID 36002070)
- lonidamine inhibits the reaction [[lipopolysaccharide, Escherichia coli O111 B4 co-treated with Nigericin] results in increased cleavage of GSDMD protein] (PMID 36577999)
- [Nigericin co-treated with lipopolysaccharide, E coli O55-B5] results in increased cleavage of GSDMD protein (PMID 39389441)
- [Nigericin co-treated with Lipopolysaccharides] results in increased cleavage of GSDMD protein (PMID 34118343)
- 2-amino-6-(2-(cyclopropylmethoxy)-6-hydroxyphenyl)-4-piperidin-4-yl nicotinonitrile inhibits the reaction [[lipopolysaccharide, E coli O55-B5 co-treated with Nigericin] results in increased secretion of IL1B protein] (PMID 29378952)
- 2-amino-6-(2-(cyclopropylmethoxy)-6-hydroxyphenyl)-4-piperidin-4-yl nicotinonitrile promotes the reaction [dapansutrile inhibits the reaction [[lipopolysaccharide, E coli O55-B5 co-treated with Nigericin] results in increased secretion of IL1B protein]] (PMID 29378952)
- [4-hydroxybenzoic acid co-treated with 5-(3-(4-(4-benzylpiperazin-1-yl)-N-(4-phenylthiazol-2-yl))propanamide] inhibits the reaction [[Nigericin co-treated with lipopolysaccharide, E coli O55-B5] results in increased expression of IL1B mRNA] (PMID 39389441)
- 4-hydroxybenzoic acid inhibits the reaction [[Nigericin co-treated with lipopolysaccharide, E coli O55-B5] results in increased expression of IL1B mRNA] (PMID 39389441)
- 4-hydroxybenzoic acid inhibits the reaction [[Nigericin co-treated with lipopolysaccharide, E coli O55-B5] results in increased secretion of IL1B protein] (PMID 39389441)
- [5-(3-(4-(4-benzylpiperazin-1-yl)-N-(4-phenylthiazol-2-yl))propanamide co-treated with 4-hydroxybenzoic acid] inhibits the reaction [[Nigericin co-treated with lipopolysaccharide, E coli O55-B5] results in increased secretion of IL1B protein] (PMID 39389441)
- 5-(3-(4-(4-benzylpiperazin-1-yl)-N-(4-phenylthiazol-2-yl))propanamide inhibits the reaction [[Nigericin co-treated with lipopolysaccharide, E coli O55-B5] results in increased expression of IL1B mRNA] (PMID 39389441)
- Arsenic Trioxide inhibits the reaction [Nigericin results in increased cleavage of IL1B protein] (PMID 24337744)
- Chlorquinaldol inhibits the reaction [[Lipopolysaccharides co-treated with Nigericin] results in increased cleavage of and results in increased secretion of IL1B protein] (PMID 36002070)
- Chlorquinaldol inhibits the reaction [[Lipopolysaccharides co-treated with Nigericin] results in increased secretion of IL1B protein] (PMID 36002070)
- dapansutrile inhibits the reaction [[lipopolysaccharide, E coli O55-B5 co-treated with Nigericin] results in increased secretion of IL1B protein] (PMID 29378952)
- leojaponin inhibits the reaction [[Nigericin co-treated with Lipopolysaccharides] results in increased secretion of IL1B protein] (PMID 34118343)
- leojaponin inhibits the reaction [[Nigericin co-treated with Uric Acid] results in increased secretion of IL1B protein] (PMID 34118343)
- [lipopolysaccharide, E coli O55-B5 co-treated with Nigericin] results in increased secretion of IL1B protein (PMID 29378952)
- [lipopolysaccharide, Escherichia coli O111 B4 co-treated with Nigericin] results in increased secretion of IL1B protein (PMID 36577999)
- [Lipopolysaccharides co-treated with Nigericin] results in increased cleavage of and results in increased secretion of IL1B protein (PMID 36002070)
- [Lipopolysaccharides co-treated with Nigericin] results in increased cleavage of IL1B protein (PMID 19130485)
- [Lipopolysaccharides co-treated with Nigericin] results in increased expression of IL1B protein (PMID 23430110)
- [Lipopolysaccharides co-treated with Nigericin] results in increased secretion of IL1B protein (PMID 19130485, 36002070)
- lonidamine inhibits the reaction [[lipopolysaccharide, Escherichia coli O111 B4 co-treated with Nigericin] results in increased secretion of IL1B protein] (PMID 36577999)
- [Nigericin co-treated with lipopolysaccharide, E coli O55-B5] results in increased expression of IL1B mRNA (PMID 39389441)
- [Nigericin co-treated with lipopolysaccharide, E coli O55-B5] results in increased secretion of IL1B protein (PMID 39389441)
- [Nigericin co-treated with Lipopolysaccharides] results in increased secretion of IL1B protein (PMID 34118343)
- N,N,N',N'-tetrakis(2-pyridylmethyl)ethylenediamine inhibits the reaction [[Lipopolysaccharides co-treated with Nigericin] results in increased cleavage of IL1B protein] (PMID 19130485)
- N,N,N',N'-tetrakis(2-pyridylmethyl)ethylenediamine inhibits the reaction [[Lipopolysaccharides co-treated with Nigericin] results in increased secretion of IL1B protein] (PMID 19130485)
- Okadaic Acid inhibits the reaction [[Lipopolysaccharides co-treated with Nigericin] results in increased expression of IL1B protein] (PMID 23430110)
- sodium arsenite inhibits the reaction [Nigericin results in increased cleavage of IL1B protein] (PMID 24337744)
- tabersonine inhibits the reaction [Nigericin results in increased expression of IL1B protein] (PMID 36627344)
- dapansutrile inhibits the reaction [[lipopolysaccharide, E coli O55-B5 co-treated with Nigericin] promotes the reaction [PYCARD protein binds to NLRP3 protein]] (PMID 29378952)
- [lipopolysaccharide, E coli O55-B5 co-treated with Nigericin] binds to [PYCARD protein binds to NLRP3 protein] (PMID 29378952)
- [lipopolysaccharide, E coli O55-B5 co-treated with Nigericin] promotes the reaction [PYCARD protein binds to NLRP3 protein] (PMID 29378952)
- Nigericin inhibits the reaction [neoisoliquiritin inhibits the reaction [Cadmium Chloride results in increased expression of NLRP3 protein]] (PMID 38401882)
- leojaponin inhibits the reaction [[Nigericin co-treated with Lipopolysaccharides] results in increased expression of and results in increased polymerization of PYCARD protein] (PMID 34118343)
- [Nigericin co-treated with Lipopolysaccharides] results in increased expression of and results in increased polymerization of PYCARD protein (PMID 34118343)
- Nigericin inhibits the reaction [neoisoliquiritin inhibits the reaction [Cadmium Chloride results in increased expression of PYCARD protein]] (PMID 38401882)
- [lipopolysaccharide, E coli O55-B5 co-treated with Nigericin] results in increased secretion of TNF protein (PMID 29378952)
- [Lipopolysaccharides co-treated with Nigericin] results in increased expression of TNF protein (PMID 23430110)

Effects on cell and tissue processes:
- Nigericin results in decreased cell population proliferation, in Macrophages, Cell Line, Tumor (PMID 23227865)
- [lipopolysaccharide, Escherichia coli O111 B4 co-treated with Nigericin] results in increased NLRP3 inflammasome complex assembly, in Bone Marrow, Macrophages, Cells, Cultured (PMID 36577999)
- 4-hydroxybenzoic acid inhibits the reaction [[[Nigericin co-treated with lipopolysaccharide, E coli O55-B5] results in increased nuclear speck organization] which results in increased abundance of PYCARD protein], in Bone Marrow, Macrophages (PMID 39389441)
- [Nigericin co-treated with lipopolysaccharide, E coli O55-B5] results in increased nuclear speck organization, in Bone Marrow, Macrophages (PMID 39389441)
- [[Nigericin co-treated with lipopolysaccharide, E coli O55-B5] results in increased nuclear speck organization] which results in increased abundance of PYCARD protein, in Bone Marrow, Macrophages (PMID 39389441)
- Nigericin inhibits the reaction [neoisoliquiritin inhibits the reaction [Cadmium Chloride results in increased positive regulation of apoptotic process]], in Colon (PMID 38401882)
- leojaponin inhibits the reaction [[Nigericin co-treated with Lipopolysaccharides] results in increased positive regulation of NLRP3 inflammasome complex assembly], in Cell Line (PMID 34118343)
- [Nigericin co-treated with Lipopolysaccharides] results in increased positive regulation of NLRP3 inflammasome complex assembly, in Cell Line (PMID 34118343)
- Chlorquinaldol inhibits the reaction [[Lipopolysaccharides co-treated with Nigericin] results in increased positive regulation of reactive oxygen species biosynthetic process], in Macrophages, Cell Line (PMID 36002070)
- [Lipopolysaccharides co-treated with Nigericin] results in increased positive regulation of reactive oxygen species biosynthetic process, in Macrophages, Cell Line (PMID 36002070)
- 4-hydroxybenzoic acid inhibits the reaction [[Nigericin co-treated with lipopolysaccharide, E coli O55-B5] results in increased pyroptosis], in Bone Marrow, Macrophages (PMID 39389441)
- [5-(3-(4-(4-benzylpiperazin-1-yl)-N-(4-phenylthiazol-2-yl))propanamide co-treated with 4-hydroxybenzoic acid] inhibits the reaction [[Nigericin co-treated with lipopolysaccharide, E coli O55-B5] results in increased pyroptosis], in Bone Marrow, Macrophages (PMID 39389441)
- leojaponin inhibits the reaction [[Nigericin co-treated with Lipopolysaccharides] results in increased pyroptosis], in Cell Line (PMID 34118343)
- [Nigericin co-treated with lipopolysaccharide, E coli O55-B5] results in increased pyroptosis, in Bone Marrow, Macrophages (PMID 39389441)
- [Nigericin co-treated with Lipopolysaccharides] results in increased pyroptosis, in Cell Line (PMID 34118343)
